Reaction: 6-alpha-OH-gliclazide [side 1] = 6-alpha-OH-gliclazide [side 2]
Mass and charge balanced. Transport between compartments.

The same reaction in each source database:
- BiGG: 6-alpha-OH-gliclazide [cytosol] = 6-alpha-OH-gliclazide [endoplasmic reticulum]
- BiGG: 6-alpha-OH-gliclazide [extracellular] = 6-alpha-OH-gliclazide [cytosol]
- BiGG: 6-alpha-OH-gliclazide [model boundary] = 6-alpha-OH-gliclazide [extracellular]

Names: Excretion of 6-alpha-OH-gliclazide into hepatic vein; Exchange reaction for 6-alpha-OH-gliclazide in hepatic vein

Source identifiers: BiGG 6AHGLZitr, BiGG 6AHGLZtev, BiGG EX_6ahglz_e
MetaNetX MNXR156400
